Pathway: xylan degradation
Organism: Agaricus bisporus (White button mushroom)

Class: Glycan degradation

Member: Endo-1,4-beta-xylanase, gene xlnA, UniProt O60206, EC 3.2.1.8
  Endohydrolysis of (1->4)-beta-D-xylosidic linkages in xylans.
  Location: Secreted
  Function: Has xylanase activity. Seems to be involved in the release of sugars from the hemicellulolytic fraction in the compost.
